sulfopterin metabolism (BRENDA pathway; reactions matched in BKMS-react)

- 6-pyruvoyltetrahydropterin synthase (EC 4.2.3.12) [Homo sapiens PTS; Mus musculus Pts]: 7,8-dihydroneopterin 3'-triphosphate = 6-pyruvoyl-5,6,7,8-tetrahydropterin + triphosphate
   note: natural substrates
   ids: KEGG R04286; MetaCyc 4.2.3.12-RXN; SABIO-RK 9435; BRENDA BR48350
Gene names in square brackets are Swiss-Prot proteins with that EC number.